Analysis of calycosin and calycosin-7-O-Beta-D-glucoside (CG) biosynthesis
Functional identification of key enzymes in calycosin biosynthesis in Astragalus membranaceus and establishment of heterologous expression system. Ming-Xin Cui, et al. Pharm Sci Adv. 2026 Dec;4(NA). PMC13084691, F2

Analysis of calycosin and calycosin-7-O-β-D-glucoside (CG) biosynthesis. (A) Upper: Pathway Ⅰ shows the previously proposed route to CG. Lower: Pathway Ⅱ depicts the novel route identified here that uses AmOMT2 to convert liquiritigenin to 4′-methoxyliquiritigenin prior to IFS. IFS, isoflavone synthase; I3′H, isoflavone 3′-hydroxylase; IOMT, isoflavone O-methyltransferase; HID, 2-hydroxyisoflavanone dehydratase; UGT, UDP-glucose: calycosin-7-O-glucosyltransferase. (B) Proposed MS fragmentation pattern of 4′-methoxyliquiritigenin (m/z 270). (C) HPLC profile of the 4′-methoxyliquiritigenin product generated by AmOMT2 with liquiritigenin as substrate. Liq, liquiritigenin. (D) The MS2 spectrum of the product of 4′-methoxyliquiritigenin
